Tryptophan depletion-dependent signaling
Reimagining IDO pathway inhibition in cancer immunotherapy via downstream focus on the tryptophan-kynurenine-aryl hydrocarbon axis. Brian W. Labadie, et al. Clin Cancer Res. ;25(5):1462-1471. PMC6397695, F1

Tryptophan depletion-dependent signaling. Depletion of tryptophan suppresses activity in the mTORC1 signaling pathway, leading to autophagy in T cells, and releases GCN2-mediated phosphorylation of eIF-2, inducing cell cycle arrest and death in T cells.
